MNXR182904: acyl-CoA:1,2-diacyl-sn-glycerol O-acyltransferase

Reaction: CoA (MNXM727276) + Triglyceride (MNXM732994) = Acyl-CoA (MNXM729261) + 1,2-Diacyl-sn-glycerol (MNXM738572)
Not balanced or not checked.
Compounds:
- CoA (MNXM727276; chebi:57287), C21H32N7O16P3S, charge -4, SMILES CC(C)(COP(=O)([O-])OP(=O)([O-])OC[C@H]1O[C@@H](N2C=NC3=C2N=CN=C3N)[C@H](O)[C@@H]1OP(=O)([O-])[O-])[C@@H](O)C(=O)NCCC(=O)NCCS
- Triglyceride (MNXM732994; seedM:cpd11677), C6H5O6*3, charge 0, SMILES [*]C(=O)OCC(COC([*])=O)OC([*])=O
- Acyl-CoA (MNXM729261; seedM:cpd11611), C22H31N7O17P3S*, charge -4, SMILES [*]C(=O)SCCNC(=O)CCNC(=O)[C@H](O)C(C)(C)COP(=O)([O-])OP(=O)([O-])OC[C@H]1O[C@@H](N2C=NC3=C(N)N=CN=C32)[C@H](O)[C@@H]1OP(=O)([O-])[O-]
- 1,2-Diacyl-sn-glycerol (MNXM738572; seedM:cpd19004), C5H6O5*2, charge 0, SMILES [*]C(=O)OCC(CO)OC([*])=O

The same reaction in each source database:
- ModelSEED rxn39332 (acyl-CoA:1,2-diacyl-sn-glycerol O-acyltransferase): CoA + Triglyceride = Acyl-CoA + 1,2-Diacyl-sn-glycerol
